Data on one enzyme class from the literature (BRENDA)
Reaction: acetyl-CoA + cortisol = CoA + cortisol 21-acetate

Thomas, P.J. Cortisol acetyltransferase from baboon brain (1968), Biochem. J., 109, 695-696.
Organisms: Papio sp.
Natural substrates and products: acetyl-CoA + cortisol -> CoA + cortisol 21-acetate
Source tissue: brain (highest activity in brain stem, other activity in brain cortex, cerebellum and thalamus-hypothalamus)
Temperature optimum: 37 °C (assay at)

Enzyme: EC 2.3.1.27: cortisol O-acetyltransferase.
Class: Transferases > Acyltransferases > Transferring groups other than aminoacyl groups
Synonyms: acetyltransferase, corticosteroid, acetyltransferase, cortisol, corticosteroid-21-O-acetyltransferase